# ARRB1-CASR complex

Organism: Homo sapiens
Source: CORUM
Cell line: Human embryonic kidney (HEK) cells
Purification: coimmunoprecipitation
Reference: PMID 17623778

Calcium-sensing receptor (CaSR), a GPCR that promotes chemotaxis by detecting increases in extracellular calcium, triggers plasma membrane (PM) ruffling via a pathway that involves beta-arrestin 1, Arf nucleotide binding site opener (ARNO), ADP-ribosylating factor 6 (ARF6) and engulfment and cell motility protein (ELMO). Beta-arrestin 1 specifically co-immunoprecipated with the CaSR under basal non-stimulated conditions. CaCl2 stimulation did not detectably alter the extent of CaSR-ARRB1 association, which suggests that this interaction is not dynamically regulated by agonist stimulation (PMID: 17623778).

Subunits (2):
- ARRB1 (arrestin beta 1): Beta-arrestin-1
- CASR (calcium sensing receptor): Extracellular calcium-sensing receptor

Functions: chemotaxis; G protein-coupled receptor signaling pathway; calcium ion homeostasis; ruffle assembly
